An enzyme class
Reactions measured:
- NAD+ + (R)-3-Hydroxyoctanoyl-CoA <-> NADH + H+ + 3-Oxooctanoyl-CoA

EC 1.1.1.n12, (3R)-hydroxyacyl-CoA dehydrogenase (SABIO-RK enzyme)
Class: Oxidoreductases > Acting on the CH-OH group of donors > With NAD(+) or NADP(+) as acceptor